Pathway figure: OTUD5 is involved in the development of cancer (see also Table 1)
Paper: The Regulation and Double-Edged Roles of the Deubiquitinase OTUD5. Lin Fu, et al. Cells. 2023 Apr;12(8). PMC10136533, F3
Possible Homo sapiens genes, matched automatically to the figure's text: OTUD5, BTRCP1, RNF186, DEPTOR, MTOR, CCR2, PDCD5, TRIM25, NDUFA13, TP53, PML, PTEN

Caption: OTUD5 is involved in the development of cancer (see also Table 1). OTUD5 plays dual roles in tumor progression. OTUD5 is an oncogene in colon cancer, breast cancer and bladder cancer but a tumor suppressor in HCC, NSCLC and cervical cancer. OTUD5 affects multiple signaling pathways, including the mTOR, Hippo and Akt pathway. OTUD5 stabilizes key proteins, such as βTrcp1, Sestrin2, YAP, TP53, PDCD5 and Akt. OTUD5 regulates the transcriptional activity of TRIM25. (A,B) The orange background represents the cancer-promoting function. (C–E) The blue background represents the cancer-suppressing function. Ub: ubiquitin.
